rebaudioside A
Rattus norvegicus, Comparative Toxicogenomics Database, MeSH C025474

Interactions in context:
- rebaudioside A inhibits the reaction [Thioacetamide results in increased expression of ACTA2 protein] (PMID 30883860)
- rebaudioside A inhibits the reaction [Thioacetamide results in increased expression of IL10 protein] (PMID 30883860)
- rebaudioside A inhibits the reaction [Thioacetamide results in increased expression of IL6 protein] (PMID 30883860)
- rebaudioside A inhibits the reaction [Thioacetamide results in increased expression of MMP13 protein] (PMID 30883860)
- rebaudioside A inhibits the reaction [Thioacetamide results in increased activity of MMP2 protein] (PMID 30883860)
- rebaudioside A inhibits the reaction [Thioacetamide results in increased activity of MMP9 protein] (PMID 30883860)
- rebaudioside A inhibits the reaction [Thioacetamide results in decreased expression of NFE2L2 protein] (PMID 30883860)
- rebaudioside A inhibits the reaction [Thioacetamide results in increased expression of RELA protein] (PMID 30883860)
- rebaudioside A inhibits the reaction [Thioacetamide results in decreased expression of SMAD7 protein] (PMID 30883860)
- rebaudioside A inhibits the reaction [Thioacetamide results in increased expression of TGFB1 protein] (PMID 30883860)
- rebaudioside A inhibits the reaction [Thioacetamide results in increased expression of TNF protein] (PMID 30883860)

Effects on cell and tissue processes:
- rebaudioside A inhibits the reaction [Thioacetamide affects cellular response to oxidative stress], in Liver (PMID 30883860)
